MNXR203734: reaction in the MetaNetX namespace

Reaction: reduced [NADPH--hemoprotein reductase] + chloroethene + O2 = oxidized [NADPH--hemoprotein reductase] + chloroethylene oxide + H2O
Not balanced or not checked.
Compounds:
- reduced [NADPH--hemoprotein reductase] (MNXM1090405; rheaG:11964)
- chloroethene (MNXM732238; chebi:28509), C2H3Cl, charge 0, SMILES C=CCl
- O2 (MNXM735438; chebi:15379), O2, charge 0, SMILES O=O
- oxidized [NADPH--hemoprotein reductase] (MNXM1090406; rheaG:11965)
- chloroethylene oxide (MNXM3808; chebi:29129), C2H3ClO, charge 0, SMILES ClC1CO1
- H2O (WATER; mnx:WATER), H2O, charge 0, SMILES [H]O[H]

The same reaction in each source database:
- Rhea 83555: chloroethene + reduced [NADPH--hemoprotein reductase] + O2 = chloroethylene oxide + oxidized [NADPH--hemoprotein reductase] + H2O + H(+)
